Organism: Homo sapiens
Type: enzyme
Location: Cell membrane; Multi-pass membrane protein; Cell surface
General function: Involved in lysosphingolipid and lysophosphatidic acid
Specific function: Receptor for lysophosphatidic acid (LPA), a mediator of diverse cellular activities. Seems to be coupled to the G(i)/G(o), G(12)/G(13), and G(q) families of heteromeric G proteins. Stimulates phospholipase C (PLC) activity in a manner that is dependent on RALA activation
Domains: 7tm_1 (PF00001)

Associated metabolites
LysoPA(0:0/16:0); LysoPA(0:0/18:0); LysoPA(0:0/18:1(9Z)); LysoPA(0:0/18:2(9Z,12Z)); LysoPA(16:0/0:0); LysoPA(18:0/0:0); LysoPA(18:1(9Z)/0:0); LysoPA(18:2(9Z,12Z)/0:0); LysoPA(O-18:0/0:0); LysoPA(P-16:0/0:0); Lipopolysaccharide

Pathways
Lysophosphatidic Acid LPA1 Signalling (SMP63746)

Gene Ontology
Component: membrane part; intrinsic to membrane; integral to membrane; cell part
Function: g-protein coupled receptor activity; lysosphingolipid and lysophosphatidic acid receptor activity; bioactive lipid receptor activity; transmembrane receptor activity; receptor activity; signal transducer activity; molecular transducer activity
Process: signaling pathway; signaling; cell surface receptor linked signaling pathway; g-protein coupled receptor protein signaling pathway

References
PMID 15489334, PMID 19306925, PMID 11093753, PMID 9070858, PMID 9069262

Protein: Lysophosphatidic acid receptor 1 (gene LPAR1, UniProt Q92633, HMDBP02852, locus 9q31.3); also called LPA receptor 1, LPA-1, Lysophosphatidic acid receptor Edg-2